Slc2a12
Organism: Mus musculus
Protein name: Solute carrier family 2, facilitated glucose transporter member 12

Ligands in cell-cell communication lists:
- D-Glucose: listed by MEBOCOST; metabolite transporter